One subsystem of iIS312_Amastigote, a genome-scale metabolic model of Trypanosoma cruzi Dm28c: 20 reactions.

reaction | equation | compartment | EC | gene rule | PMID
Alanine transport from mitochondia to cytoplasm | L-Alanine [mitochondria] ⇌ L-Alanine [cytosol] | several | - | - | -
H2O transport  mitochondrial | H2O [cytosol] ⇌ H2O [mitochondria] | several | - | - | -
Threonine mitochondrial transport via proton symport | H+ [cytosol] + L-Threonine [cytosol] ⇌ H+ [mitochondria] + L-Threonine [mitochondria] | several | - | - | -
Pyruvate mitochondrial transport via proton symport | H+ [cytosol] + Pyruvate [cytosol] → H+ [mitochondria] + Pyruvate [mitochondria] | several | - | - | -
Proline/H+ symporter, mitochondrial | H+ [cytosol] + L-Proline [cytosol] ⇌ H+ [mitochondria] + L-Proline [mitochondria] | several | - | - | -
Acetyl-CoATransporter(mito/cytosol) | Acetyl-CoA [cytosol] ⇌ Acetyl-CoA [mitochondria] | several | - | - | -
CoA transporter  mitochondrial   irreversible | CoA [cytosol] ⇌ CoA [mitochondria] | several | - | - | -
Phosphate transporter  mitochondrial | H+ [cytosol] + Phosphate [cytosol] ⇌ H+ [mitochondria] + Phosphate [mitochondria] | several | - | - | -
NH3 mitochondrial transport | Ammonium [cytosol] ⇌ Ammonium [mitochondria] | several | - | - | -
ADP/ATP transporter, mitochondrial | ADP C10H12N5O10P2 [cytosol] + ATP C10H12N5O13P3 [mitochondria] → ADP C10H12N5O10P2 [mitochondria] + ATP C10H12N5O13P3 [cytosol] | several | 2.7.4.6 | - | -
O2 transport  diffusion | O2 [cytosol] ⇌ O2 [mitochondria] | several | - | - | -
Oxaloacetatetransporter,mitochondrion | Oxaloacetate [cytosol] ⇌ Oxaloacetate [mitochondria] | several | - | - | -
Glycine passive transport to mitochondria | Glycine [cytosol] ⇌ Glycine [mitochondria] | several | - | - | -
Acetate transport  mitochondrial | Acetate [cytosol] ⇌ Acetate [mitochondria] | several | - | - | -
CO2 transport  diffusion   mitochondrial | CO2 [cytosol] ⇌ CO2 [mitochondria] | several | - | - | -
Citrate transport  mitochondrial | Citrate [cytosol] + L-Malate [mitochondria] ⇌ Citrate [mitochondria] + L-Malate [cytosol] | several | - | - | -
Dicarboxylate/tricarboxylate carrier (mal:akg), mitochondrial | 2-Oxoglutarate [mitochondria] + L-Malate [cytosol] ⇌ 2-Oxoglutarate [cytosol] + L-Malate [mitochondria] | several | - | - | -
Dicarboxylate transport, mitochondrial | L-Malate [cytosol] + Succinate [mitochondria] ⇌ L-Malate [mitochondria] + Succinate [cytosol] | several | - | - | -
Aspartate glutamate transporter | L-Aspartate [mitochondria] + L-Glutamate [cytosol] ⇌ L-Aspartate [cytosol] + L-Glutamate [mitochondria] | several | - | - | -
Aspartatetransport,mitochondrion | L-Aspartate [cytosol] ⇌ L-Aspartate [mitochondria] | several | - | - | -

Subsystem: Transport, Mitochondrial